Organism: Ajellomyces capsulatus (strain G186AR / H82 / ATCC MYA-2454 / RMSCC 2432) (Darling's disease fungus) (Histoplasma capsulatum)

Member: Phosphatidylethanolamine N-methyltransferase, gene CHO2, UniProt C0NLX2, EC 2.1.1.17
  a 1,2-diacyl-sn-glycero-3-phosphoethanolamine + S-adenosyl-L-methionine = a 1,2-diacyl-sn-glycero-3-phospho-N-methylethanolamine + S-adenosyl-L-homocysteine + H(+) [RHEA:11164]
  Location: Endoplasmic reticulum membrane; Multi-pass membrane protein
  Function: Catalyzes the first step of the methylation pathway of phosphatidylcholine biosynthesis, the SAM-dependent methylation of phosphatidylethanolamine (PE) to phosphatidylmonomethylethanolamine (PMME).
  Evidence for the pathway: by sequence model

Pathway: phosphatidylcholine biosynthesis (phospholipid metabolism) in Ajellomyces capsulatus (strain G186AR / H82 / ATCC MYA-2454 / RMSCC 2432) (Darling's disease fungus) (Histoplasma capsulatum).
